Citrate cycle (TCA cycle) in Kluyveromyces marxianus
Subsystem of Kluyveromyces_marxianus-GEM, a genome-scale metabolic model of Kluyveromyces marxianus. It holds 21 reactions and 21 genes.

1. (S)-malate:NAD+ oxidoreductase (r_0037), EC 1.1.1.37
   (S)-malate + NAD ⇌ H+ + NADH + oxaloacetate  (cytoplasm)
   Genes: MDH1 [KLMA_60167] or MDH2 [KLMA_40391] or MDH3 [KLMA_40055]
   KEGG R00342

2. acetyl-CoA:oxaloacetate C-acetyltransferase (thioester-hydrolysing) (r_0040), EC 2.3.3.1, 2.3.3.3
   acetyl-CoA + H2O + oxaloacetate → citrate + coenzyme A + H+  (cytoplasm)
   Genes: CIT1 [KLMA_20105] or CIT3 [KLMA_70444]
   KEGG R00351

3. (S)-malate:NAD+ oxidoreductase (r_0038), EC 1.1.1.37
   (S)-malate + NAD ⇌ H+ + NADH + oxaloacetate  (mitochondrion)
   Genes: MDH1 [KLMA_60167] or MDH2 [KLMA_40391] or MDH3 [KLMA_40055]
   KEGG R00342

4. acetyl-CoA:oxaloacetate C-acetyltransferase (thioester-hydrolysing) (r_0041), EC 2.3.3.1, 2.3.3.3
   acetyl-CoA + H2O + oxaloacetate → citrate + coenzyme A + H+  (mitochondrion)
   Genes: CIT1 [KLMA_20105] or CIT3 [KLMA_70444]
   KEGG R00351

5. citrate hydro-lyase (cis-aconitate-forming) (r_0048), EC 4.2.1.3, 4.2.1.4
   citrate ⇌ cis-aconitate + H2O  (mitochondrion)
   Genes: ACO2a [KLMA_10153] or ACO2b [KLMA_30312]
   KEGG R01325

6. isocitrate hydro-lyase (cis-aconitate-forming) (r_0051), EC 4.2.1.3
   isocitrate ⇌ cis-aconitate + H2O  (mitochondrion)
   Genes: ACO2a [KLMA_10153] or ACO2b [KLMA_30312]
   KEGG R01900

7. Pyruvate:carbon-dioxide ligase (ADP-forming) (r_0039), EC 6.4.1.1
   ATP + bicarbonate + pyruvate → ADP + H+ + oxaloacetate + phosphate  (cytoplasm)
   Genes: PYC2 [KLMA_10253]
   KEGG R00344

8. Succinate:CoA ligase (ADP-forming) (r_0042), EC 6.2.1.5
   ATP + coenzyme A + succinate → ADP + phosphate + succinyl-CoA  (mitochondrion)
   Genes: LSC2 [KLMA_10336] and LSC1 [KLMA_20568]
   KEGG R00405

9. Succinate:CoA ligase (IDP-forming) (r_0046), EC 6.2.1.4
   coenzyme A + ITP + succinate ⇌ IDP + phosphate + succinyl-CoA  (mitochondrion)
   Genes: LSC2 [KLMA_10336] and LSC1 [KLMA_20568]
   KEGG R00727

10. Succinate:CoA ligase (GDP-forming) (r_0043), EC 6.2.1.4
   coenzyme A + GTP + succinate → GDP + H+ + phosphate + succinyl-CoA  (mitochondrion)
   Genes: LSC2 [KLMA_10336] and LSC1 [KLMA_20568]
   KEGG R00432

11. Isocitrate:NAD+ oxidoreductase (decarboxylating) (r_0045), EC 1.1.1.41, 1.1.1.286
   isocitrate + NAD → 2-oxoglutarate + carbon dioxide + NADH  (mitochondrion)
   Genes: IDH1 [KLMA_80139] or IDH2 [KLMA_20575]
   KEGG R00709

12. 2-oxoglutarate[m]+TDP[m]=>3-carboxy-1-hydroxypropyl-ThPP[m]+carbon dioxide[m] (r_0044), EC 1.2.4.2
   2-oxoglutarate + TDP → 3-carboxy-1-hydroxypropyl-ThPP + carbon dioxide + H+  (mitochondrion)
   Genes: KGD1 [KLMA_60541]
   KEGG R00621

13. 3-carboxy-1-hydroxypropyl-ThPP[m]+enzyme N6-(lipoyl)lysine[m]=>[dihydrolipoyllysine-residue succinyltransferase] S-succinyldihydrolipoyllysine[m]+TDP[m] (r_0055), EC 1.2.4.2
   3-carboxy-1-hydroxypropyl-ThPP + enzyme N6-(lipoyl)lysine + 3 H+ → [dihydrolipoyllysine-residue succinyltransferase] S-succinyldihydrolipoyllysine + TDP  (mitochondrion)
   Genes: KGD1 [KLMA_60541]
   KEGG R03316

14. succinyl-CoA:enzyme N6-(dihydrolipoyl)lysine S-succinyltransferase (r_0054), EC 2.3.1.61
   [dihydrolipoyllysine-residue succinyltransferase] S-succinyldihydrolipoyllysine + coenzyme A → enzyme N6-(dihydrolipoyl)lysine + H+ + succinyl-CoA  (mitochondrion)
   Genes: KGD2 [KLMA_50493]
   KEGG R02570

15. (S)-malate hydro-lyase (fumarate-forming) (r_0047), EC 4.2.1.2
   (S)-malate ⇌ fumarate + H2O  (mitochondrion)
   Genes: FUM1 [KLMA_80028]
   KEGG R01082

16. Succinate:ubiquinone oxidoreductase (r_0052), EC 1.3.5.1
   succinate + ubiquinone-6 ⇌ fumarate + ubiquinol-6  (mitochondrion)
   Genes: SDH2 [KLMA_80408] and SDH1 [KLMA_20466] and SDH4 [KLMA_50550] and KLMA_30124

17. Isocitrate:NADP+ oxidoreductase (r_0049), EC 1.1.1.42
   2 H+ + isocitrate + NADP(+) → NADPH + oxalosuccinate  (cytoplasm)
   Genes: IDP1 [KLMA_40470] or IDP2 [KLMA_30149]
   KEGG R01899

18. oxalosuccinate carboxy-lyase (2-oxoglutarate-forming) (r_0035), EC 1.1.1.42
   oxalosuccinate → 2-oxoglutarate + carbon dioxide + 2 H+  (cytoplasm)
   Genes: IDP1 [KLMA_40470] or IDP2 [KLMA_30149]
   KEGG R00268

19. Isocitrate:NADP+ oxidoreductase (r_0050), EC 1.1.1.42
   2 H+ + isocitrate + NADP(+) → NADPH + oxalosuccinate  (mitochondrion)
   Genes: IDP1 [KLMA_40470] or IDP2 [KLMA_30149]
   KEGG R01899

20. oxalosuccinate carboxy-lyase (2-oxoglutarate-forming) (r_0036), EC 1.1.1.42
   oxalosuccinate → 2-oxoglutarate + carbon dioxide + 2 H+  (mitochondrion)
   Genes: IDP1 [KLMA_40470] or IDP2 [KLMA_30149]
   KEGG R00268

21. Succinate:ubiquinone oxidoreductase (r_0053), EC 1.3.5.1
   FADH2 + ubiquinone-6 ⇌ FAD + H+ + ubiquinol-6  (mitochondrion)
   Genes: SDH2 [KLMA_80408] and SDH1 [KLMA_20466] and SDH4 [KLMA_50550] and KLMA_30124

Genes: IDP1, IDP2, MDH1, MDH2, MDH3, PYC2, CIT1, CIT3, LSC2, LSC1, KGD1, IDH1, IDH2, FUM1, ACO2a, ACO2b, SDH2, SDH1, SDH4, KLMA_30124, KGD2